Enzyme: Deleted entry
EC 2.7.1.111
Class: Transferases > Transferring phosphorus-containing groups > Phosphotransferases with an alcohol group as acceptor

Comment
- Deleted entry: [acetyl-CoA carboxylase] kinase. Now listed as EC 2.7.11.27, [acetyl-CoA carboxylase] kinase

History
- EC 2.7.1.111 created 1984, deleted 1992
